Xylitol (cpd00306) in ModelSEED biochemistry

formula C5H12O5, charge 0, mass 152.0; SMILES OC[C@@H](O)[C@H](O)[C@@H](O)CO; InChIKey HEBKCHPVOIAQTA-SCDXWVJYSA-N

Synonyms: (2R,3R,4S)-Pentane-1,2,3,4,5-pentaol; (2R,3R,4S)-pentane-1,2,3,4,5-pentaol; (2R,3r,4S)-pentane-1,2,3,4,5-pentol; D-XYLITOL; D-Xylitol; D-xylitol; L-xylitol; Xylit

KEGG C00379; MetaCyc XYLITOL; ChEBI 17151; BiGG xylt

Formed in:
- Xylitol [outside] <=> Xylitol [inside] (rxn09651)
- H+ [outside] + Xylitol [outside] <=> H+ [inside] + Xylitol [inside] (rxn12532)
- H2O [inside] + ATP [inside] + Xylitol [outside] => ADP [inside] + Phosphate [inside] + H+ [inside] + Xylitol [inside] (rxn29780)
Consumed in:
- NADP + Xylitol <=> NADPH + H+ + Xylose (rxn01043, EC 1.1.1.21, 1.1.1.307)
- NAD + Xylitol <=> NADH + H+ + D-Lyxulose (rxn01385, EC 1.1.1.9)
- NADP + Xylitol <=> NADPH + H+ + L-Lyxulose (rxn01392, EC 1.1.1.10)
- ATP + Xylitol <=> ADP + H+ + Xylitol 5-phosphate (rxn01540, EC 2.7.1.122)
- NAD + Xylitol <=> NADH + H+ + L-Lyxulose (rxn04064, EC 1.1.1.15)
- O2 + Xylitol => H2O2 + Xylose (rxn04950, EC 1.1.3.41)
- NADP + Xylitol <=> NADPH + H+ + alpha-D-Xylose (rxn15189, EC 1.1.1.21, 1.1.1.307)
- NADP + Xylitol <=> NADPH + H+ + beta-D-Xylose (rxn15190, EC 1.1.1.21, 1.1.1.307)
- NAD + Xylitol <=> NADH + H+ + Xylose (rxn16319, EC 1.1.1.307)
- NAD + Xylitol <=> NADH + H+ + alpha-D-Xylose (rxn16320, EC 1.1.1.307)
- NAD + Xylitol <=> NADH + H+ + beta-D-Xylose (rxn16321, EC 1.1.1.307)
- Xylitol + NAD-P-OR-NOP <=> H+ + D-Xylose + NADH-P-OR-NOP (rxn21627, EC 1.1.1.307)
- NADP + Xylitol <=> NADPH + H+ + D-Xylose (rxn25136, EC 1.1.1.307)
- NADP + Xylitol <=> NADPH + H+ + beta-D-Ribofuranose (rxn37664, EC 1.1.1.21)
- NAD + Xylitol <=> NADH + H+ + beta-D-Ribofuranose (rxn37665, EC 1.1.1.21)
- O2 + Xylitol => H2O2 + alpha-D-Xylose (rxn39792)
- H+ [inside] + Xylitol [outside] + PTSH-PHOSPHORYLATED [inside] <=> Xylitol 5-phosphate [inside] + Protein-Histidines [inside] (rxn58400)
- NAD + Xylitol <=> NADH + H+ + D-Xylose (rxn59075)